2-Phospho-D-glycerate (cpd00482) in ModelSEED biochemistry

formula C3H4O7P, charge -3, mass 184.0; SMILES O=C([O-])[C@@H](CO)OP(=O)([O-])[O-]; InChIKey GXIURPTVHJPJLF-UWTATZPHSA-K

Synonyms: (2R)-2-phosphoglycerate; (2R)-3-hydroxy-2-(phosphonatooxy)propanoate; 2-P-D-glycerate; 2-Phospho-(R)-glycerate; 2-phospho-(D)-glycerate; 2-phospho-(R)-glycerate; 2-phospho-D-glyceric acid; 2-phosphonato-D-glycerate

KEGG C00631; MetaCyc 2-PG; ChEBI 58289; BiGG 2pg

Formed in:
- H+ [outside] + 2-Phospho-D-glycerate [outside] <=> H+ [inside] + 2-Phospho-D-glycerate [inside] (rxn05474)
- ATP + Glycerate <=> ADP + H+ + 2-Phospho-D-glycerate (rxn08647, EC 2.7.1.-, 2.7.1.165)
- H2O + DPG <=> Phosphate + 2-Phospho-D-glycerate (rxn16373, EC 3.1.3.80)
- Phosphate [inside] + 2-Phospho-D-glycerate [outside] <=> Phosphate [outside] + 2-Phospho-D-glycerate [inside] (rxn30450)
- 2-Phospho-D-glycerate [inside] <=> 2-Phospho-D-glycerate [outside] (rxn31165)
Consumed in:
- 2-Phospho-D-glycerate <=> H2O + Phosphoenolpyruvate (rxn00459, EC 4.2.1.11)
- 2-Phospho-D-glycerate <=> 3-Phosphoglycerate (rxn01106, EC 5.4.2.1, 5.4.2.11)
- H2O + 2-Phospho-D-glycerate => Phosphate + Glycerate (rxn01282, EC 3.1.3.20)
- ATP + 2-Phospho-D-glycerate <=> ADP + H+ + DPG (rxn01926, EC 2.7.2.-)
- H+ + 2-Phospho-D-glycerate + PTSH-PHOSPHORYLATED <=> DPG + Protein-Histidines (rxn43686)